Automatic matches of the figure's words to Homo sapiens gene names (unchecked): MYC, HK1, HK2, HK3, PFKFB2, TIGAR, GPI, PFKM, FBP1, PFKP, FBP2, PFKL, ALDOC, ALDOB, ALDOA, TPI1, PGAM1, PGAM2, ENO1, ENO2, ENO3, LDHA, LDHB, LDHC, HIF1A

Caption: TKI-induced regulation of glycolytic pathway. Highlighted in bold are proteins and metabolites (blue) together with glycolytic regulators (red) that were shown to be affected by the inhibition of TKs. Abbreviations: GLUT1/3—glucose transporter 1/3; HK1/2/3—hexokinase 1/2/3; TIGAR—TP53-inducible glycolysis and apoptosis regulator; P—phosphate; BP—bisphosphate; PPP—pentose phosphate pathway; GPI—glucose-6-phosphate isomerase; PFKFB2— 6-phosphofructo-2-kinase/fructose-2,6-bisphosphatase 2; PFK—6- phosphofructokinase(three isoforms – muscle (PFKM), liver (PFKL) and platelet (PFKP)); FBP1/2—fructose-bisphosphatase 1/2; ALDOA/B/C—aldolase A/B/C; TPI1—triosephosphate isomerase; PGAM1/2—phosphoglycerate mutase 1/2; ENO1/2/3—enolase 1/2/3; PKM2—pyruvate kinase isozyme M2; PKLR—Pyruvate kinase isozymes L/R; LDHA/B/C—lactate dehydrogenase A/B/C; TCA cycle—tricarboxylic acid cycle
Paper: The relevance of tyrosine kinase inhibitors for global metabolic pathways in cancer. Michaela Poliaková, et al. Mol Cancer. 2018;17:27. PMC5817809, Fig. 1
Pathway figure: TKI-induced regulation of glycolytic pathway
